tryptophan 6-halogenase
Rhea reaction RHEA:55900

Enzyme classification: EC 1.14.19.59, tryptophan 6-halogenase
Equation: L-tryptophan + FADH2 + chloride + O2 = 6-chloro-L-tryptophan + FAD + 2 H2O
Left side:
- L-tryptophan [L-tryptophan zwitterion]: CHEBI:57912; formula C11H12N2O2, charge 0; SMILES [NH3+][C@@H](Cc1c[nH]c2ccccc12)C(=O)[O-]
- FADH2 [FADH2(2−)]: CHEBI:58307; formula C27H33N9O15P2, charge -2; SMILES Cc1cc2c(cc1C)N(C[C@H](O)[C@H](O)[C@H](O)COP(=O)([O-])OP(=O)([O-])OC[C@H]1O[C@@H](n3cnc4c(N)ncnc43)[C@H](O)[C@@H]1O)c1[nH]c(=O)[nH]c(=O)c1N2
- chloride: CHEBI:17996; formula Cl, charge -1; SMILES [Cl-]
- O2 [dioxygen]: CHEBI:15379; formula O2, charge 0; SMILES O=O
Right side:
- 6-chloro-L-tryptophan [6-chloro-L-tryptophan zwitterion]: CHEBI:139335; formula C11H11ClN2O2, charge 0; SMILES [NH3+][C@@H](Cc1c[nH]c2cc(Cl)ccc12)C(=O)[O-]
- FAD [FAD(3−)]: CHEBI:57692; formula C27H30N9O15P2, charge -3; SMILES Cc1cc2nc3c(=O)[n-]c(=O)nc-3n(C[C@H](O)[C@H](O)[C@H](O)COP(=O)([O-])OP(=O)([O-])OC[C@H]3O[C@@H](n4cnc5c(N)ncnc54)[C@H](O)[C@@H]3O)c2cc1C
- 2 x H2O [water]: CHEBI:15377; formula H2O, charge 0; SMILES O
Reaction SMILES (left to right): [NH3+][C@@H](CC1=CNC2=C1C=CC=C2)C(=O)[O-].CC1=CC2=C(C=C1C)N(C[C@H](O)[C@H](O)[C@H](O)COP(=O)([O-])OP(=O)([O-])OC[C@H]1O[C@@H](N3C=NC4=C3N=CN=C4N)[C@H](O)[C@@H]1O)C1=C(N2)C(=O)NC(=O)N1.[Cl-].O=O>>[NH3+][C@@H](CC1=CNC2=C1C=CC(Cl)=C2)C(=O)[O-].CC1=CC2=C(C=C1C)N(C[C@H](O)[C@H](O)[C@H](O)COP(=O)([O-])OP(=O)([O-])OC[C@H]1O[C@@H](N3C=NC4=C3N=CN=C4N)[C@H](O)[C@@H]1O)C1=NC(=O)[N-]C(=O)C1=N2.[H]O[H].[H]O[H]
Status: approved, chemically balanced.
Cross-references: MetaCyc RXN-19121

Enzymes curated in Swiss-Prot (2 proteins, 2 organisms):
- Streptomyces albogriseolus: thaL, Tryptophan 6-halogenase ThaL (A1E280; physiological direction left-to-right; experimental; PMID:33465708, PMID:24692213)
- Streptomyces toxytricini (Actinomyces toxytricini): sttH, Tryptophan 6-halogenase SttH (E9P162; experimental; PMID:21424165, PMID:26840773)

Literature: PMID:21424165, PMID:24692213, PMID:26840773
